Organism: Homo sapiens
Source: CollecTRI2 (part 2 of 2)
Regulator class: candidate transcription cofactor
Content: signed links from curated resources and from text mining of abstracts (ExTRI2); counts in brackets are statements of an increase or a decrease

Activated targets, continued:
- CCND3: ExTRI2 (2 up, 0 down); PMID 16985050
- GRB2: ExTRI2; PMID 26397225, 17372910
- RAC1: ExTRI2 (8 up, 0 down); PMID 30955235, 33097662, 29042792, 25659579, 20961652, 20595387, 30515933, 12659685 and 1 more
- IRF1: ExTRI2; PMID 14651778
- HEATR6: ExTRI2; PMID 17332282
- SLC60A2: ExTRI2; PMID 32377271
- ALDH3A1: ExTRI2; PMID 18591932
- RMDN3: ExTRI2; PMID 31075141
- ALDH3B2 (aldehyde dehydrogenase 3 family member B2): ExTRI2; PMID 31545416
- HMGCR (3-hydroxy-3-methylglutaryl-CoA reductase): ExTRI2 (3 up, 0 down); PMID 10403829, 34319025
- CCL4 (C-C motif chemokine ligand 4): ExTRI2; PMID 17261184
- CTSB (cathepsin B): ExTRI2 (3 up, 0 down); PMID 30622337, 22464443
- HSPB1: ExTRI2 (2 up, 0 down); PMID 23264215, 20622894
- EDN1: ExTRI2; PMID 19960438
- CSK: ExTRI2 (2 up, 0 down); PMID 9735325, 12753909
- ERBB3: ExTRI2 (54 up, 17 down); PMID 9685225, 33572976, 22912742, 14603258, 37200287, 34101105, 30068375, 36059813 and 56 more
- SLC5A1 (solute carrier family 5 member 1): ExTRI2 (5 up, 0 down); PMID 32377271
- SPAG5: ExTRI2 (2 up, 0 down); PMID 31690268, 15504738
- NTN1: ExTRI2; PMID 26393880
- PTK6 (protein tyrosine kinase 6): ExTRI2 (3 up, 0 down); PMID 23707532, 26247733, 18719096
- SNAI2: ExTRI2 (4 up, 0 down); PMID 24469056, 23542467, 24994678
- KMO: ExTRI2; PMID 33109232
- ITGA5: ExTRI2; PMID 20332114
- WNT5A: ExTRI2; PMID 8180133, 9367869
- SLC9A1: ExTRI2; PMID 34219652, 20542029
- TOM1L1: ExTRI2 (2 up, 0 down); PMID 26899482, 27652326
- DPYD: ExTRI2; PMID 18347391
- RASSF1: ExTRI2; PMID 37153885
- VEGFC: ExTRI2 (16 up, 0 down); PMID 14744769, 14966375, 12471041, 17425844, 20608938, 19940005, 16570043, 17591368
- CXCL8: ExTRI2 (18 up, 0 down); PMID 21266854, 17379503, 36142285, 18497054, 16715132, 33396024, 35637411, 32736336 and 5 more
- CHST11: ExTRI2; PMID 25586191
- TLR2 (toll like receptor 2): ExTRI2; PMID 32426275
- MTBP: ExTRI2; PMID 24866769
- LGALS9: ExTRI2; PMID 37568625
- HSD3B1: ExTRI2; PMID 29540470
- IQSEC1: ExTRI2; PMID 29329590
- MIR373 (microRNA 373): ExTRI2; PMID 29679553
- BCL2L1: ExTRI2 (2 up, 1 down); PMID 14724581, 9816290, 16740724, 15685397, 16023111
- ANGPT2 (angiopoietin 2): ExTRI2 (8 up, 0 down); PMID 17308086, 10922985, 11490375
- SLTM: ExTRI2 (2 up, 1 down); PMID 18316611, 29223420, 23825050, 19617568
- CCN4: ExTRI2; PMID 11751417
- LINC01614: ExTRI2; PMID 31263577
- CXADRP1: ExTRI2; PMID 21772253
- ADAM12: ExTRI2 (7 up, 0 down); PMID 24798404, 21986939
- EPHA1: ExTRI2; PMID 33977106
- SKP2: ExTRI2 (3 up, 1 down); PMID 16951165, 28335434, 32989258
- LGALS7: ExTRI2; PMID 20382700
- CXCR4: ExTRI2 (13 up, 3 down); PMID 21925125, 15542430, 17574038, 18807177, 20699088, 16888620, 20798912, 31111958 and 4 more
- MICB: ExTRI2 (2 up, 0 down); PMID 22301547
- MEMO1: ExTRI2 (6 up, 0 down); PMID 27941874, 37487298, 36067318, 33172038, 8089257
- SRCIN1: ExTRI2; PMID 33415001
- GBP1: ExTRI2; PMID 29350274
- DDX6: ExTRI2; PMID 30959742, 29987267
- CEACAM6: ExTRI2 (2 up, 0 down); PMID 24186057
- ITGAV: ExTRI2 (2 up, 0 down); PMID 10523688, 32395495
- PTPN11: ExTRI2 (4 up, 1 down); PMID 17346677, 20413845, 30104710, 30535550
- SNAI1: ExTRI2 (4 up, 1 down); PMID 23542467, 23894653, 31550723, 16169465, 24994678, 29937187
- PTPRO: ExTRI2; PMID 22851698
- IDO1: ExTRI2; PMID 30290143
- FOXA1 (forkhead box A1): ExTRI2 (2 up, 1 down); PMID 22577344, 34006643, 18039470, 18516291, 33980863
- TNNT2: ExTRI2; PMID 19801490
- PHLDA2: ExTRI2; PMID 29861842
- XIAP: ExTRI2 (3 up, 1 down); PMID 24346086, 28335434, 18756958, 23479511
- CDKN1A: ExTRI2 (28 up, 6 down); PMID 19372587, 23178160, 9844631, 12049736, 24334679, 17620442, 20622894, 15705882 and 14 more
- AMH: ExTRI2; PMID 33297351
- GABRP: ExTRI2; PMID 16322343
- S100A9: ExTRI2 (2 up, 0 down); PMID 36755606, 26998104
- HNF4A: ExTRI2; PMID 17092940
- KLK3: ExTRI2 (6 up, 0 down); PMID 12569372, 15833875, 10318905, 16336351
- RAF1: ExTRI2; PMID 11796827, 17332141
- COX8A: ExTRI2; PMID 12359744
- PTGS2: ExTRI2 (42 up, 6 down); PMID 15228443, 22249792, 17003495, 11901151, 19621664, 16169726, 37340393, 9927187 and 24 more
- NOTCH4 (notch receptor 4): ExTRI2; PMID 29805613
- DNAI1 (dynein axonemal intermediate chain 1): ExTRI2; PMID 16012853
- HES1: ExTRI2; PMID 14973552
- CCN2: ExTRI2 (3 up, 0 down); PMID 31327474, 18158569
- DRD2: ExTRI2; PMID 33859743
- RPL19: ExTRI2 (2 up, 0 down); PMID 8095182, 22552811
- ALDH1A1: ExTRI2 (2 up, 0 down); PMID 26975188, 29924962
- VMP1: ExTRI2 (2 up, 0 down); PMID 31442252
- BECN1: ExTRI2 (2 up, 1 down); PMID 20068093, 21319263, 25825707
- EZH2: ExTRI2; PMID 29403289, 33014831
- ITGB1: ExTRI2 (5 up, 0 down); PMID 20956544, 35012489, 27519953, 22120673, 19887601, 10473632
- SFTPC: ExTRI2; PMID 22547270
- EPHB2 (EPH receptor B2): ExTRI2 (5 up, 0 down); PMID 37835462, 25596742, 27678331, 33037285, 15572377
- ICAM1: ExTRI2 (6 up, 0 down); PMID 25613482, 18655371, 8097427, 8604395
- ERBIN: ExTRI2; PMID 23711387
- AGO2: ExTRI2; PMID 23775134, 31324173
- MGAT2: ExTRI2; PMID 10749681
- DOCK7: ExTRI2 (2 up, 0 down); PMID 18426980
- FOXM1: ExTRI2 (8 up, 0 down); PMID 24715000, 19513552, 23318431, 33920089, 25391374, 34977029, 23531216, 18254960
- EIF3A: ExTRI2 (8 up, 1 down); PMID 15235125, 9585252, 1968437, 11352401, 9272419, 16632435, 17002824, 10482194 and 6 more
- MCL1: ExTRI2 (4 up, 1 down); PMID 20068093, 33514658, 12898516, 33038514, 28415602
- ZYX: ExTRI2; PMID 20840765
- CHEK2: ExTRI2; PMID 36463002
- CAV1 (caveolin 1): ExTRI2 (2 up, 1 down); PMID 9685399, 37810678, 26172389, 36382307
- RHOA: ExTRI2 (5 up, 0 down); PMID 35524907, 22378040, 18025083, 17420453, 15210733, 29042792, 27917007
- LEP: ExTRI2 (3 up, 0 down); PMID 23261058
- GSR: ExTRI2; PMID 26254336
- NOLC1: ExTRI2; PMID 10482195
- DEGS1: ExTRI2 (3 up, 0 down); PMID 36165222
- NT5E: ExTRI2 (2 up, 0 down); PMID 37792675, 28855210
- FASN: ExTRI2 (39 up, 5 down); PMID 20218616, 12517789, 17825601, 33081219, 15489885, 36411648, 22218925, 17631500 and 33 more
- CDYL: ExTRI2; PMID 34395434
- MUCL1: ExTRI2 (2 up, 0 down); PMID 26725324, 36598637
- EHMT2: ExTRI2; PMID 31068293
- HOXB9: ExTRI2; PMID 22396001
- NUDT2: ExTRI2 (2 up, 0 down); PMID 20533549
- MFN2: ExTRI2; PMID 36328292

Repressed targets (254):
- UGCG: ExTRI2; PMID 24456584
- CDC25C: ExTRI2 (1 up, 1 down); PMID 20413845, 34275890
- UBE2V2: ExTRI2; PMID 24072219
- MMP10: ExTRI2 (1 up, 1 down); PMID 24884523
- BAX: ExTRI2 (1 up, 1 down); PMID 14724581, 20068093, 31124333
- EPHB4: ExTRI2; PMID 32006616
- POLQ: ExTRI2; PMID 24072219
- FANCI: ExTRI2; PMID 24072219
- LRPPRC: ExTRI2; PMID 33362863
- MSMB (microseminoprotein beta): ExTRI2; PMID 37406106
- NPEPPS: ExTRI2; PMID 23766685
- BARD1: ExTRI2; PMID 37474724
- KRT8: ExTRI2; PMID 37437225
- FBXW7: ExTRI2; PMID 23105958
- CDC42: ExTRI2 (1 up, 1 down); PMID 20595387, 26783207
- RPS6 (ribosomal protein S6): ExTRI2 (1 up, 1 down); PMID 26329528, 29258115
- OBSL1: ExTRI2; PMID 37279952
- RPA3: ExTRI2; PMID 24072219
- BDNF: ExTRI2; PMID 16630588
- NME1: ExTRI2 (0 up, 2 down); PMID 10664247, 12792823
- ASPN: ExTRI2; PMID 26327350
- CASP8: ExTRI2 (0 up, 4 down); PMID 38076918, 25189649, 17722567
- BEX1 (brain expressed X-linked 1): ExTRI2; PMID 23203637
- PTPN12: ExTRI2 (0 up, 2 down); PMID 21483099
- SERPINF1 (serpin family F member 1): ExTRI2; PMID 15609325
- MIR223: ExTRI2 (0 up, 2 down); PMID 31862778
- CKAP2: ExTRI2; PMID 28771517
- TAPBP: ExTRI2; PMID 20663889
- GLP1R: ExTRI2 (1 up, 1 down); PMID 30343280
- MAGI1: ExTRI2; PMID 31963297
- NOTCH1: ExTRI2 (2 up, 3 down); PMID 18469855, 20443831, 23358465
- EPAS1: ExTRI2 (2 up, 1 down); PMID 30670058, 27105516
- HLA-S (major histocompatibility complex, class I, S (pseudogene)): ExTRI2 (1 up, 1 down); PMID 37068349, 36591290
- TYMS: ExTRI2 (5 up, 3 down); PMID 19529774, 32727638, 20424000
- CMTM6: ExTRI2; PMID 36627608
- BBC3: ExTRI2 (0 up, 3 down); PMID 23532334, 24236056
- CGRRF1: ExTRI2; PMID 31801577
- AGTR1: ExTRI2; PMID 23203637
- L3MBTL4: ExTRI2; PMID 20698951
- PHLDA1: ExTRI2 (1 up, 3 down); PMID 25238247, 37047202
- CYB5D2: ExTRI2; PMID 31036830
- ABCG2: ExTRI2 (4 up, 2 down); PMID 21712253, 32727638, 25890497, 24972892
- METTL16: ExTRI2; PMID 33362863
- SLC1A5: ExTRI2; PMID 27154413
- DYRK1A: ExTRI2; PMID 36341365
- MDM2: ExTRI2 (1 up, 2 down); PMID 15318938, 27088047, 21749857, 11278558, 23652204
- CDH5: ExTRI2 (2 up, 2 down); PMID 23279650, 17593333
- HBEGF: ExTRI2 (1 up, 1 down); PMID 11169460, 27496793
- CDK1: ExTRI2 (2 up, 3 down); PMID 34361688, 12049736
- CX3CL1: ExTRI2; PMID 23720051, 33906866
- APOBEC3B: ExTRI2 (1 up, 1 down); PMID 27977754, 27634334
- CCDC88A: ExTRI2 (1 up, 1 down); PMID 21649466, 28818465
- F2R: ExTRI2 (0 up, 2 down); PMID 26392299
- MIR141: ExTRI2; PMID 25885099
- SQSTM1: ExTRI2 (1 up, 1 down); PMID 30870514, 24121124
- ABCC2: ExTRI2 (0 up, 2 down); PMID 25890497
- PARP1: ExTRI2 (7 up, 2 down); PMID 28031413, 25833211, 37012401, 21779467
- ATG4D: ExTRI2; PMID 27265029
- RAD50 (RAD50 double strand break repair protein): ExTRI2 (0 up, 2 down); PMID 37474724
- BLNK: ExTRI2 (2 up, 3 down); PMID 35933456
- RNF213: ExTRI2; PMID 27323329
- MIR33B: ExTRI2; PMID 33014831
- PLXNB1: ExTRI2 (1 up, 1 down); PMID 22378040, 18025083
- SOX10 (SRY-box transcription factor 10): ExTRI2 (1 up, 3 down); PMID 32393835, 34039376, 37406289
- MIR486-1: ExTRI2 (1 up, 1 down); PMID 24980554, 33842876
- USP15: ExTRI2; PMID 37012401
- FHIT: ExTRI2 (0 up, 2 down); PMID 19130459, 17374991
- DEPTOR: ExTRI2 (0 up, 6 down); PMID 33854045
- GSN: ExTRI2; PMID 11489821
- ENPP3: ExTRI2; PMID 1972791
- MKI67: ExTRI2 (1 up, 1 down); PMID 37429473, 12810676
- TGFA: ExTRI2 (2 up, 1 down); PMID 20383197, 10380881
- GPI: ExTRI2 (2 up, 1 down); PMID 12374700
- VRK2: ExTRI2; PMID 20679487
- TIMP3 (TIMP metallopeptidase inhibitor 3): ExTRI2; PMID 15609325, 28935174
- NFATC2IP (nuclear factor of activated T cells 2 interacting protein): ExTRI2; PMID 37279952
- CAPN1: ExTRI2; PMID 23707532
- LBX1 (ladybird homeobox 1): ExTRI2; PMID 19651985
- SMAD3: ExTRI2; PMID 30714677, 30171053
- CCNB1: ExTRI2 (1 up, 3 down); PMID 34361688, 21793718, 14724581, 18288364
- TP53: ExTRI2 (7 up, 10 down); PMID 15363324, 23095642, 15634518, 11278558, 27791982, 17604627, 22157679, 17722567 and 15 more
- TNNI1: ExTRI2; PMID 30700554
- PDK4: ExTRI2; PMID 21852536
- GNMT: ExTRI2; PMID 26339363
- DIP2C: ExTRI2; PMID 28964575
- CDH1: ExTRI2 (11 up, 24 down); PMID 23542467, 28615103, 31550723, 7913748, 31064130, 14724563, 7496594, 31934304 and 17 more
- GDF15: ExTRI2 (2 up, 1 down); PMID 24251561, 34826159
- NDRG1: ExTRI2 (0 up, 2 down); PMID 29467385, 37858101
- CA9 (carbonic anhydrase 9): ExTRI2; PMID 29865880
- PGF: ExTRI2; PMID 24317954
- JAG1: ExTRI2; PMID 29895705
- MNAT1: ExTRI2; PMID 24072219
- GATA3: ExTRI2; PMID 34006643, 21329183
- NFKB1: ExTRI2; PMID 33529238
- PGR: ExTRI2 (3 up, 8 down); PMID 16236516, 34161883, 12529413, 17687649, 17006756, 37437225, 16538540, 11146549 and 2 more
- SERPINA6 (serpin family A member 6): ExTRI2; PMID 23203637
- HIPK2: ExTRI2; PMID 21932419
- S100P: ExTRI2; PMID 33042844
- RBM15B: ExTRI2; PMID 33362863
- ELK1: ExTRI2 (2 up, 1 down); PMID 10085134
- ID4: ExTRI2; PMID 33514024
- EIF2AK3: ExTRI2 (1 up, 1 down); PMID 26692570, 37749105
- FOXQ1 (forkhead box Q1): ExTRI2; PMID 33688250
- PKM: ExTRI2 (1 up, 1 down); PMID 36308575, 37212690
- ATG9B: ExTRI2; PMID 27265029
- FAN1: ExTRI2; PMID 24072219
- KRT5: ExTRI2 (1 up, 2 down); PMID 37437225, 16012853, 26339367
- STIL: ExTRI2; PMID 33742063
- ZC3H13: ExTRI2; PMID 33362863
- BMF: ExTRI2; PMID 20068093
- PARP2: ExTRI2; PMID 24072219
- MYB: ExTRI2 (1 up, 1 down); PMID 30833639, 21793718
- PDCD4: ExTRI2 (0 up, 8 down); PMID 26026468, 35795053, 19419954, 15361828, 26212010
- SPARC: ExTRI2 (0 up, 2 down); PMID 15609325, 18766004, 38137452
- NUF2: ExTRI2; PMID 35777029
- BNIP3L: ExTRI2 (0 up, 2 down); PMID 16166289
- ABCC1: ExTRI2 (1 up, 1 down); PMID 25467193, 25890497
- IGF1 (insulin like growth factor 1): ExTRI2 (1 up, 1 down); PMID 34022815, 26423570, 21867536, 34233689
- CDKN3: ExTRI2; PMID 20413845
- HLA-A: ExTRI2; PMID 35737238
- PDCD1: ExTRI2 (2 up, 3 down); PMID 32843527, 31292534, 26842237, 28058578, 33913053
- DDIT4: ExTRI2; PMID 21266827
- FOXO3: ExTRI2 (1 up, 1 down); PMID 32800546, 23816254
- JAK2 (Janus kinase 2): ExTRI2; PMID 33290964
- ERRFI1: ExTRI2 (0 up, 4 down); PMID 33046784, 17585012, 25753424, 15856022
- BUB1: ExTRI2; PMID 24072219
- HSPB2: ExTRI2; PMID 16048908, 17697330, 32848211
- VAV2: ExTRI2; PMID 37437225
- HDAC7: ExTRI2; PMID 26403201
- SELP: ExTRI2 (1 up, 1 down); PMID 18655371
- RHOB: ExTRI2 (1 up, 3 down); PMID 14647415, 21594314
- TSPAN13: ExTRI2 (1 up, 1 down); PMID 15958618, 31004251
- CILP: ExTRI2; PMID 35711946
- PAQR3: ExTRI2; PMID 25900239
- TACSTD2: ExTRI2 (2 up, 1 down); PMID 38136267, 36302269, 23610368
- HUWE1: ExTRI2; PMID 23652204
- CDKN1C: ExTRI2 (0 up, 2 down); PMID 23421998
- MIR125A: ExTRI2 (0 up, 2 down); PMID 26261492, 27693788
- PIPOX: ExTRI2 (2 up, 1 down); PMID 26339363
- MIR10B: ExTRI2; PMID 29599829
- HCAR1: ExTRI2; PMID 31346208
- BRD4: ExTRI2; PMID 32338867
- KRT17: ExTRI2; PMID 36139022
- SLC28A1: ExTRI2; PMID 25890497
- NR4A1: ExTRI2 (0 up, 2 down); PMID 1972791, 24591826, 32477461
- PERP: ExTRI2 (0 up, 5 down); PMID 27109096, 33023655
- MAP2K1: ExTRI2 (1 up, 1 down); PMID 20840765, 34361688, 17420474, 24550116
- EPHA2: ExTRI2 (1 up, 2 down); PMID 33977106, 37816703
- MAF1: ExTRI2; PMID 37801436
- MEF2A (myocyte enhancer factor 2A): ExTRI2 (1 up, 1 down); PMID 26403201
- HOXB7: ExTRI2 (1 up, 1 down); PMID 32346580, 26180042
- PEAK1: ExTRI2; PMID 22589274
- CLCN3: ExTRI2 (3 up, 1 down); PMID 31608175
- ENG: ExTRI2; PMID 21042283
- FOXO1 (forkhead box O1): ExTRI2 (3 up, 4 down); PMID 20551062, 32474511, 34544532, 24167614, 23479511, 24980554, 27651367
- RECK (reversion inducing cysteine rich protein with kazal motifs): ExTRI2 (0 up, 8 down); PMID 16377629, 21255571
- AREG: ExTRI2 (1 up, 1 down); PMID 36142285, 20383197, 27267807
- CLU: ExTRI2; PMID 20068093, 15685647
- CUL7 (cullin 7): ExTRI2 (1 up, 2 down); PMID 21541636, 31461670, 2860972
- NCOA3: ExTRI2 (1 up, 1 down); PMID 17158759, 18483252
- OSM: ExTRI2; PMID 28106823
- NECTIN4: ExTRI2 (2 up, 1 down); PMID 38136267, 28778498
- JUNB (JunB proto-oncogene, AP-1 transcription factor subunit): ExTRI2; PMID 1972791, 2725496
- CHEK1: ExTRI2 (1 up, 2 down); PMID 17638866, 32210727
- ESR1: ExTRI2 (5 up, 21 down); PMID 15759010, 12687010, 20978202, 26015514, 12970748, 32591879, 24463007, 24828673 and 26 more
- PTPRA: ExTRI2; PMID 20413845
- MIR375: ExTRI2; PMID 34729115
- IGFBP3: ExTRI2; PMID 20840765, 31461670
- BCL2L11: ExTRI2 (4 up, 5 down); PMID 23532334, 20332114, 23585570, 15899862, 26084280, 21899728
- MIR139: ExTRI2 (0 up, 2 down); PMID 21925125
- BTG2: ExTRI2; PMID 35914167
- FIS1: ExTRI2; PMID 36328292
- NFE2L2: ExTRI2 (2 up, 3 down); PMID 32691018, 25467193, 30504425, 33371179, 7766649, 37421843
- NR2F1: ExTRI2 (0 up, 3 down); PMID 35471456, 23785296
- CCNG2: ExTRI2 (4 up, 4 down); PMID 18025271, 27753529
- CERK: ExTRI2; PMID 25164007
- THBS1: ExTRI2 (2 up, 3 down); PMID 16715132, 20840765, 14625284, 27407097
- L1CAM: ExTRI2; PMID 33818537
- BRCA1: ExTRI2 (1 up, 1 down); PMID 21609478, 12509456, 36077621, 22511931
- CASP3: ExTRI2 (0 up, 2 down); PMID 25189649, 33705930
- TNFSF11: ExTRI2 (1 up, 2 down); PMID 33785053, 29285799
- CD8A: ExTRI2; PMID 32843527
- CAT: ExTRI2 (1 up, 1 down); PMID 25322848, 36765720
- PTP4A1: ExTRI2; PMID 20413845
- SMG1: ExTRI2; PMID 21098707
- VRK1: ExTRI2; PMID 24731990
- BNIP3: ExTRI2; PMID 25140630
- LAPTM4B: ExTRI2; PMID 23203637
- MAPT (microtubule associated protein tau): ExTRI2 (1 up, 1 down); PMID 17468948, 34252884
- IRF6: ExTRI2 (1 up, 7 down); PMID 30545388, 33728523
- PTEN: ExTRI2 (1 up, 4 down); PMID 28499822, 20878123, 25417825, 36362083, 20413845, 25184346, 37325934, 28253285 and 5 more
- EEF1A1: ExTRI2; PMID 37279952
- MIR489: ExTRI2; PMID 26918448
- PALB2: ExTRI2; PMID 29321957
- PTPRK: ExTRI2 (0 up, 2 down); PMID 15899872, 20413845
- H2AX: ExTRI2 (1 up, 2 down); PMID 25252808
- ATF7: ExTRI2 (0 up, 2 down); PMID 34850767
- TM4SF1 (transmembrane 4 L six family member 1): ExTRI2 (0 up, 2 down); PMID 35153775
- TJP1 (tight junction protein 1): ExTRI2 (2 up, 4 down); PMID 27286256, 20604955, 22193974, 12777995
- AIFM1: ExTRI2 (1 up, 2 down); PMID 24276579
- PPP2R2B: ExTRI2; PMID 33208750
- PTPN18 (protein tyrosine phosphatase non-receptor type 18): ExTRI2; PMID 20413845, 33620127
- NPY4R: ExTRI2; PMID 14633703
- IFNB1 (interferon beta 1): ExTRI2; PMID 37542528, 9628591
- FOXC1: ExTRI2; PMID 37406289, 33057161
- GREB1: ExTRI2; PMID 23056300
- FABP7: ExTRI2 (1 up, 1 down); PMID 12853432, 19608352
- PTPN13: ExTRI2; PMID 20413845
- VAV3 (vav guanine nucleotide exchange factor 3): ExTRI2; PMID 37437225
- LRIG1: ExTRI2 (0 up, 4 down); PMID 21821674, 18922900
- BCL2L13: ExTRI2; PMID 20068093
- NCAPG: ExTRI2 (1 up, 1 down); PMID 32683421
- DUSP1: ExTRI2 (2 up, 2 down); PMID 17585012, 25377473, 29910679
- GFAP: ExTRI2; PMID 33705930
- RPL13A: ExTRI2; PMID 34907725, 21420492
- TACC1: ExTRI2 (0 up, 3 down); PMID 23354013, 25297519
- RETN: ExTRI2; PMID 27314854
- PRKCD: ExTRI2 (1 up, 1 down); PMID 23474764, 27179744
- SLC7A5: ExTRI2 (0 up, 2 down); PMID 32458655
- ID1: ExTRI2; PMID 33514024
- MFGE8: ExTRI2 (0 up, 3 down); PMID 21127199
- DCTN6: ExTRI2 (4 up, 11 down); PMID 11522658, 34590151, 16336351, 11301477, 23364537, 14586404, 17604627, 11439332 and 6 more
- BNIPL: ExTRI2; PMID 20068093
- DNM1L: ExTRI2; PMID 36328292
- NCOR1: ExTRI2; PMID 16019133, 19781322
- EREG: ExTRI2 (2 up, 3 down); PMID 20849912, 16637512, 17687649, 34722229, 25129342
- TXNIP: ExTRI2 (0 up, 2 down); PMID 20584310, 25605021
- NFIX: ExTRI2; PMID 21791633
- CCL5: ExTRI2 (1 up, 2 down); PMID 37542528, 30990165, 20053993, 29601121
- RNF41: ExTRI2 (1 up, 1 down); PMID 20628057
- TNF: ExTRI2 (1 up, 1 down); PMID 22157714, 22618884
- NQO1: ExTRI2; PMID 32800546
- ANO1: ExTRI2 (0 up, 2 down); PMID 28177558
- MIR145: ExTRI2; PMID 32869851
- CDKN1B: ExTRI2 (6 up, 15 down); PMID 11522658, 15688030, 15382077, 19204084, 12244301, 15611642, 12700233, 14586404 and 10 more
- DKK1: ExTRI2; PMID 28248066
- ESR2: ExTRI2 (0 up, 5 down); PMID 15862947, 26709918, 28373182
- PAX6: ExTRI2; PMID 33298563
- GSK3B: ExTRI2; PMID 16039586
- CFLAR: ExTRI2 (1 up, 1 down); PMID 24909691, 15087380
- DIABLO: ExTRI2; PMID 18756958
- MAPKAPK2: ExTRI2; PMID 32848211
- MYBL2: ExTRI2; PMID 32843527
- LRRC59: ExTRI2 (0 up, 2 down); PMID 12049736
- ATG4B: ExTRI2; PMID 30870514
- ANXA2: ExTRI2 (0 up, 2 down); PMID 22957061
- RAD21: ExTRI2 (0 up, 2 down); PMID 37474724
- MAP2: ExTRI2; PMID 33705930
- PRKAA1: ExTRI2; PMID 32193335, 34855092
- PTS (6-pyruvoyltetrahydropterin synthase): ExTRI2; PMID 21483099, 20413845
- SLC26A3: ExTRI2; PMID 23203637
- MSN: ExTRI2 (1 up, 1 down); PMID 34493594, 36912768
- LEF1: ExTRI2; PMID 16142310
- CDC25B (cell division cycle 25B): ExTRI2; PMID 20413845

Targets with no sign in the literature, given a positive sign by the database's default rules (170):
- VAMP8: ExTRI2; PMID 21437235
- BIRC2: ExTRI2; PMID 32908506
- MIR23B: ExTRI2; PMID 23338610
- KDM5B: ExTRI2; PMID 10336460
- EPOR: ExTRI2; PMID 23117856
- BRD2: ExTRI2; PMID 30952871
- CLDN10: ExTRI2; PMID 34721537
- RARB: ExTRI2; PMID 37493170
- E2F1: ExTRI2; PMID 30128822
- EIF2A: ExTRI2; PMID 19754954
- SPDEF: ExTRI2; PMID 19203193
- SSTR2: ExTRI2; PMID 34077939
- LINC01060: ExTRI2; PMID 36765720
- MCM2: ExTRI2; PMID 30358612
- FCGR3A: ExTRI2; PMID 36765720
- INF2: ExTRI2; PMID 37985384
- CD80: ExTRI2; PMID 36387279
- TNNT1: ExTRI2; PMID 29280043
- GRIN2C: ExTRI2; PMID 9414162
- FOXO4 (forkhead box O4): ExTRI2; PMID 15688030
- DLGAP5: ExTRI2; PMID 33499770
- P4HA1: ExTRI2; PMID 34387118
- GPBAR1: ExTRI2; PMID 34343132
- PPP1R1B: ExTRI2; PMID 14991576
- PON1: ExTRI2; PMID 36765720
- AMPD1: ExTRI2; PMID 34900696
- MED24: ExTRI2; PMID 31248101
- MDK: ExTRI2; PMID 24550116
- TERT: ExTRI2; PMID 15369445
- SFN: ExTRI2; PMID 22585164
- ZMYND8: ExTRI2; PMID 30952871
- FHOD1: ExTRI2; PMID 37985384
- GATA2: ExTRI2; PMID 38126976
- PPM1D: ExTRI2; PMID 31827209
- GLI3 (GLI family zinc finger 3): ExTRI2; PMID 38126976
- HPSE: ExTRI2; PMID 20164500
- MAPK7 (mitogen-activated protein kinase 7): ExTRI2; PMID 8089663
- COL1A2: ExTRI2; PMID 37304544
- RRM2: ExTRI2; PMID 33823519, 33499770
- CCNA2: ExTRI2; PMID 33499770
- FGF5: ExTRI2; PMID 31699826
- STK11IP: ExTRI2; PMID 34487971
- CDK8: ExTRI2; PMID 35914167
- RIPK1 (receptor interacting serine/threonine kinase 1): ExTRI2; PMID 34487971
- TAP2 (transporter 2, ATP binding cassette subfamily B member): ExTRI2; PMID 29091951
- ATRX: ExTRI2; PMID 38126976
- AQP3: ExTRI2; PMID 25964557
- PRAP1: ExTRI2; PMID 30838840
- LINC00665: ExTRI2; PMID 33738251
- ECD: ExTRI2; PMID 17821836, 22270930
- MLLT6: ExTRI2; PMID 31209793
- S100A1 (S100 calcium binding protein A1): ExTRI2; PMID 30736768
- TPX2: ExTRI2; PMID 33499770
- EMD (emerin): ExTRI2; PMID 19789182
- HSPA4: ExTRI2; PMID 26977021
- PCGF2: ExTRI2; PMID 30265336
- PFDN6: ExTRI2; PMID 31957800
- SLC25A43 (solute carrier family 25 member 43): ExTRI2; PMID 26721434, 22883974
- GLO1: ExTRI2; PMID 16048908
- GBP5: ExTRI2; PMID 35681772
- IKZF3: ExTRI2; PMID 31209793
- EFNB1: ExTRI2; PMID 22279592
- STARD3: ExTRI2; PMID 20100636, 25681734, 36672312, 16322295
- CCNE1 (cyclin E1): ExTRI2; PMID 37560002, 36866462
- FADD: ExTRI2; PMID 19360341
- PLAT: ExTRI2; PMID 21559600
- RTP4: ExTRI2; PMID 23592719
- HSD17B4: ExTRI2; PMID 16397211
- WNT7B: ExTRI2; PMID 9367869
- TCF4: ExTRI2; PMID 31270151
- MX1: ExTRI2; PMID 27456948
- FKBP5: ExTRI2; PMID 8089663
- CCNJ: ExTRI2; PMID 37978227, 27157613
- STARD13: ExTRI2; PMID 29218825
- PADI2: ExTRI2; PMID 23110523
- BRAF: ExTRI2; PMID 18376308
- HSPA5: ExTRI2; PMID 20423148
- MIR186: ExTRI2; PMID 33116871
- GPC3: ExTRI2; PMID 29935166
- H19: ExTRI2; PMID 31436255
- ERAS: ExTRI2; PMID 29326437
- PGK1: ExTRI2; PMID 16048908
- MTMR11: ExTRI2; PMID 20413845
- KLF6: ExTRI2; PMID 20126619
- MAPK11: ExTRI2; PMID 14988518
- HHAT: ExTRI2; PMID 25889650
- MKNK1: ExTRI2; PMID 17130135
- M6PR (mannose-6-phosphate receptor, cation dependent): ExTRI2; PMID 38203393
- OAS1: ExTRI2; PMID 22520071
- CA12: ExTRI2; PMID 27629143
- CRTC2: ExTRI2; PMID 26516700
- MIR27B: ExTRI2; PMID 23338610
- LDB1: ExTRI2; PMID 30327200
- NF2: ExTRI2; PMID 28247034
- RPLP0: ExTRI2; PMID 21420492
- COPS8: ExTRI2; PMID 23095642
- TRIM24: ExTRI2; PMID 27638829
- PEPD: ExTRI2; PMID 26086037
- CCNE2: ExTRI2; PMID 28120942
- RELA: ExTRI2; PMID 30611309, 20124457
- CFHR1: ExTRI2; PMID 35651785
- SYK: ExTRI2; PMID 19360341
- STAT6: ExTRI2; PMID 22892392
- DIP2B: ExTRI2; PMID 37004015
- CREBBP: ExTRI2; PMID 36866462
- PDGFRA: ExTRI2; PMID 36979654
- MIR100: ExTRI2; PMID 33122354
- FUBP1: ExTRI2; PMID 37978227, 27157613
- STEAP4: ExTRI2; PMID 33842315
- SH3BGRL: ExTRI2; PMID 32381043
- CXCR1: ExTRI2; PMID 31695436
- DNAJC13: ExTRI2; PMID 18307993
- HAS1: ExTRI2; PMID 17493932
- JAK1: ExTRI2; PMID 34487971
- PRKAA2: ExTRI2; PMID 17556544
- DLG1 (discs large MAGUK scaffold protein 1): ExTRI2; PMID 27416801
- TRIM23: ExTRI2; PMID 30477642
- ERCC6: ExTRI2; PMID 37493170
- PDS5B: ExTRI2; PMID 26334628
- GJB1: ExTRI2; PMID 15699574
- CCL7: ExTRI2; PMID 7700633, 7916328
- MIR455: ExTRI2; PMID 32478495
- ITGA6: ExTRI2; PMID 21996747
- SMARCB1: ExTRI2; PMID 28247034
- COPS6: ExTRI2; PMID 23095642
- NCOR2 (nuclear receptor corepressor 2): ExTRI2; PMID 19269830
- NKX2-5: ExTRI2; PMID 36612126
- HEY2: ExTRI2; PMID 29422515
- CACNB1: ExTRI2; PMID 30123134
- THRA: ExTRI2; PMID 30123134
- MICA: ExTRI2; PMID 22301547
- XBP1: ExTRI2; PMID 18516291
- KRT79: ExTRI2; PMID 36796223
- GJA1: ExTRI2; PMID 12644583, 37583757
- CFL1: ExTRI2; PMID 24733759
- P4HA2: ExTRI2; PMID 34387118
- CDK7: ExTRI2; PMID 31462705
- TBX21: ExTRI2; PMID 21750556
- NMU: ExTRI2; PMID 24876102
- PDCD1LG2: ExTRI2; PMID 35085258
- EGF: ExTRI2; PMID 34022815
- TP63: ExTRI2; PMID 36292946
- VHL: ExTRI2; PMID 34487971
- PER2: ExTRI2; PMID 22238756
- PARD6A: ExTRI2; PMID 22529912
- LGR5 (leucine rich repeat containing G protein-coupled receptor 5): ExTRI2; PMID 23830593
- SOS1: ExTRI2; PMID 29686309
- DICER1: ExTRI2; PMID 33772068
- EEF1D: ExTRI2; PMID 9568107
- CDC7: ExTRI2; PMID 20724597, 2875612
- PHGDH: ExTRI2; PMID 21437235
- KIT: ExTRI2; PMID 17121430
- TBK1: ExTRI2; PMID 24487029, 25594009
- CTTN: ExTRI2; PMID 19589785
- KRAS: ExTRI2; PMID 28247034, 18376308
- ETS1: ExTRI2; PMID 18851945
- COX4I1: ExTRI2; PMID 12359744
- LRP8: ExTRI2; PMID 30575334
- DUSP2: ExTRI2; PMID 25596742
- BAZ1A: ExTRI2; PMID 30952871
- FLOT2: ExTRI2; PMID 21996747
- LRP1: ExTRI2; PMID 21496869
- MKNK2: ExTRI2; PMID 17130135
- CDR2: ExTRI2; PMID 22351748
- IL13RA1: ExTRI2; PMID 28634667
- LOXL2 (lysyl oxidase like 2): ExTRI2; PMID 23971878
- KIF2C: ExTRI2; PMID 23610368
- DUSP5: ExTRI2; PMID 31357550
- TRIM33: ExTRI2; PMID 30952871
- RASA1: ExTRI2; PMID 7784091

Regulator: ERBB2 (erb-b2 receptor tyrosine kinase 2)
